An enzyme

## Reaction
2-amino-5-chlorophenol + O2 = 2-amino-5-chloromuconate 6-semialdehyde

## Reactions in KEGG
2-Amino-5-chlorophenol + Oxygen <=> 2-Amino-5-chloromuconate 6-semialdehyde (R10521)

## Substrates
2-amino-5-chlorophenol; O2

## Products
2-amino-5-chloromuconate 6-semialdehyde

This enzyme is 2-amino-5-chlorophenol 1,6-dioxygenase.
EC 1.13.11.76
Class: Oxidoreductases > Acting on single donors with incorporation of molecular oxygen (oxygenases) > With incorporation of two atoms of oxygen
Systematic name: 2-amino-5-chlorophenol:oxygen 1,6-oxidoreductase (ring-opening)
Also called: cnbC (gene name); 2-amino-5-chlorophenol:oxygen 1,6-oxidoreductase (decyclizing)

## Comment
The enzyme, a member of the nonheme-iron(II)-dependent dioxygenase family, is an extradiol-type dioxygenase that utilizes a non-heme ferrous iron to cleave the aromatic ring at the meta position (relative to the hydroxyl substituent). The enzyme from the bacterium Comamonas testosteroni CNB-1 also has the activity of EC 1.13.11.74, 2-aminophenol 1,6-dioxygenase.

## Orthologs
2-aminophenol/2-amino-5-chlorophenol 1,6-dioxygenase subunit beta (amnB, K15059)

## History
EC 1.13.11.76 created 2013

## References
Wu JF et al. A novel 2-aminophenol 1,6-dioxygenase involved in the degradation of p-chloronitrobenzene by Comamonas strain CNB-1: purification, properties, genetic cloning and expression in Escherichia coli. Arch Microbiol 183:1-8 (2005) PMID:15580337
